Uncharacterized protein YciO (yciO, b1267, UniProt P0AFR4)

Organism: Escherichia coli K-12 MG1655
EC: 2.7.7.87
General function: double-stranded RNA binding

Gene Ontology
Function: double-stranded RNA binding